Pathway figure: Bilirubin-polymer nanocarriers enable targeted farrerol delivery for glaucoma neuroprotection via Nrf2-mediated ferroptosis/apoptosis inhibition
Paper: Bilirubin-polymer nanocarriers enable targeted farrerol delivery for glaucoma neuroprotection via Nrf2-mediated ferroptosis/apoptosis inhibition. Jing Wang, et al. Mater Today Bio. 2025 Dec;35(NA). PMC12489836, F0

Caption: Schematic illustration of FB-NPs delivering farrerol to activate Nrf2 pathway and inhibit RGC degeneration
